Relations of Homo sapiens PARD6A in Comparative Toxicogenomics Database, through Pathway Commons
Gene-to-gene relations here were derived automatically, often by joining two papers through a shared chemical. They need not mean that one gene acts on the other.

PARD6A has its expression controlled by TGFB1 [PMID 30165855].
PARD6A is affected by 17beta-estradiol [PMID 30165855]; 2-methylcholine [PMID 21179406]; FR900359 [PMID 37730182]; N(alpha)-methyl-L-tryptophan [PMID 31054353]; S-(1,2-dichlorovinyl)-L-cysteine [PMID 35811015]; atrazine [PMID 22378314]; cisplatin [PMID 16803524, 27392435]; copper(II) sulfate [PMID 19549813]; cytarabine [PMID 19194470]; dimethyl sulfoxide [PMID 24834073]; lipopolysaccharide [PMID 35811015]; prothioconazole [PMID 35048155]; urethane [PMID 28818685]; zoledronic acid [PMID 24714768].